A drug group

The drug group described above: Brovanexine
KEGG drug group DG01445

Members:
* D07544  Brovanexine (INN)
* D07588  Brovanexine hydrochloride
